Pathway: N-acetylneuraminate degradation
Organism: Bacillus anthracis

Class: Amino-sugar metabolism

Sub-pathway: D-fructose 6-phosphate from N-acetylneuraminate
Step 5 of 5: Glucosamine-6-phosphate deaminase, gene nagB (BA_4273), UniProt Q81MH5, EC 3.5.99.6
  alpha-D-glucosamine 6-phosphate + H2O = beta-D-fructose 6-phosphate + NH4(+) [RHEA:12172]
  Evidence for the pathway: by sequence model
